Caption: Figure 1. Hordatine A (HA) biosynthetic pathway
Paper: Agmatine coumaroyltransferase gene on the short arm of chromosome 2H is involved in hordatine biosynthesis in barley. Naoki Ube, et al. Plant Biotechnol (Tokyo). 2026 Mar 25;43(1). PMC13170813, F0
Pathway figure: Figure 1. Hordatine A (HA) biosynthetic pathway
